BioModels MODEL0912044015: Faville2008_UPdepolarization

Publication: PMID 18339738

This a model from the article:
A biophysically based mathematical model of unitary potential activity in interstitial cells of Cajal.
Faville RA, Pullan AJ, Sanders KM, Smith NP. Biophys J 2008 Jul;95(1):88-104 18339738 ,
Abstract:
Unitary potential (UP) depolarizations are the basic intracellular events responsible for pacemaker activity in interstitial cells of Cajal (ICCs), and are generated at intracellular sites termed "pacemaker units". In this study, we present a mathematical model of the transmembrane ion flows and intracellular Ca(2+) dynamics from a single ICC pacemaker unit acting at near-resting membrane potential. This model quantitatively formalizes the framework of a novel ICC pacemaking mechanism that has recently been proposed. Model simulations produce spontaneously rhythmic UP depolarizations with an amplitude of approximately 3 mV at a frequency of 0.05 Hz. The model predicts that the main inward currents, carried by a Ca(2+)-inhibited nonselective cation conductance, are activated by depletion of sub-plasma-membrane [Ca(2+)] caused by sarcoendoplasmic reticulum calcium ATPase Ca(2+) sequestration. Furthermore, pacemaker activity predicted by our model persists under simulated voltage clamp and is independent of [IP(3)] oscillations. The model presented here provides a basis to quantitatively analyze UP depolarizations and the biophysical mechanisms underlying their production.
This model was taken from the CellML repository and automatically converted to SBML.
The original model was: Faville RA, Pullan AJ, Sanders KM, Smith NP. (2008) - version02
The original CellML model was created by:
Lloyd, Catherine, May
The University of Auckland
The Bioengineering Institute


Rules and equations
- d(Vm)/dt = -(I_iCa + I_iNa) / Cm
- d(H)/dt = phi3 * (1 - H) - P * phi1 * phi2 / (P * phi1 + phi_1) * H
- d(phi3)/dt = alpha_phi3 - beta_phi3 * phi3
- d(CS1)/dt = JS1S2 + lambda_MT_S1 * JNCX - (delta_s / 2 * I_iCa + lambda_ER_S1 * JSERCA)
- d(CS2)/dt = lambda_ER_S2 * JIPR - (lambda_S1_S2 * JS1S2 + lambda_MT_S2 * JMCU)
- d(CER)/dt = JSERCA - JIPR
- d(CMT)/dt = fm * (JMCU - JNCX)
- d(NS1)/dt = (-delta_s / 1) * I_iNa
- I_iCa = I_Ca + I_NSCC_Ca + I_PM
- I_iNa = I_NSCC_Na + I_Na
- ECa = R * T / (2 * F) * ln(CO / CS1)
- I_Ca = gCa * (Vm - ECa)
- gNSCC_Ca = gNSCC_Ca_ * KNSCC^hNSCC / (KNSCC^hNSCC + CS1^hNSCC)
- I_NSCC_Ca = gNSCC_Ca * (Vm - ENSCC)
- gNSCC_Na = gNSCC_Na_ * KNSCC^hNSCC / (KNSCC^hNSCC + CS1^hNSCC)
- I_NSCC_Na = gNSCC_Na * (Vm - ENSCC)
- I_PM = gPM * CS1^2 / (KPM^2 + CS1^2)
- I_Na = gNa * NS1^hNa / (KNa^hNa + NS1^hNa)
- JSERCA = VSERCA * (CS1 - A2 * CER) / (1 + A4 * CS1 + A5 * CER + A6 * CS1 * CER)
- JMCU = VMCU * CS2^2 / (KMCU^2 + CS2^2) * epsilon_INH
- epsilon_INH = KINH^hINH / (KINH^hINH + CMT^hINH)
- JNCX = VNCX * CMT / (CMT + KNCX)
- JS1S2 = mu_S1S2 * (CS2 - CS1)
- JIPR = kIPR * (P * phi1 * H / (P * phi1 + phi_1))^4 * (CER - CS2)
- phi1 = (k1 * R1 + r2 * CS2) / (R1 + CS2)
- phi_1 = (k_1 + r_2) * R3 / (R3 + CS2)
- phi2 = (k2 * R3 + r4 * CS2) / (R3 + CS2)
- alpha_phi3 = g_alpha
- beta_phi3 = g_beta * CS2^h_beta / (K_beta^h_beta + CS2^h_beta)
- lambda_MT_S1 = gamma_MT / gamma_S1
- lambda_ER_S1 = gamma_ER / gamma_S1
- lambda_MT_S2 = gamma_MT / gamma_S2
- lambda_ER_S2 = gamma_ER / gamma_S2
- lambda_S1_S2 = gamma_S1 / gamma_S2
- fm = 1 / (1 + Km * Bm / (Km + CMT)^2)

Parameters
Vm = -70.1 millivolt; Cm = 20 picofarad; gCa = 0.01 picosiemens; gNSCC_Ca_ = 0.12 picosiemens; gNSCC_Na_ = 220 picosiemens; gPM = 420 femtoampere; KPM = 1 micromolar; gNa = 15000 femtoampere; KNa = 10000 micromolar; hNa = 4; VSERCA = 100000 first order rate constant; A2 = 0.0006
A4 = 3.57 per micromolar; A5 = 2.7e-05 per micromolar; A6 = 2.31e-05 per micromolar2; VMCU = 800 flux; KMCU = 10 micromolar; KINH = 10 micromolar; hINH = 4; VNCX = 0.5 flux; KNCX = 0.3 micromolar; mu_S1S2 = 0.04 first order rate constant; kIPR = 2000 first order rate constant; k_1 = 6.4 flux
k1 = 0 first order rate constant; k2 = 4 first order rate constant; r2 = 200 first order rate constant; r_2 = 0 flux; r4 = 750 first order rate constant; R1 = 36 micromolar; R3 = 300 micromolar; phi3 = 0.306 first order rate constant; H = 0.787; g_beta = 300 first order rate constant; h_beta = 2; g_alpha = 0.02 per second squared
K_beta = 2 micromolar; CS1 = 0.12 micromolar; CS2 = 0.023 micromolar; CER = 203 micromolar; CMT = 0.22 micromolar; Km = 0.01 micromolar; Bm = 100 micromolar; NS1 = 10100 micromolar; R = 0.008314 attojoule per zeptomole kelvin; F = 0.09649 femtocoulomb per zeptomole; T = 310.16 kelvin; CO = 1800 micromolar
P = 1 micromolar; delta_s = 26 micromolar coulomb; gamma_S1 = 100; gamma_S2 = 1; gamma_MT = 200; gamma_ER = 20; KNSCC = 0.12 micromolar; ENSCC = 0 millivolt; hNSCC = 3